MNXR201253: reaction in the MetaNetX namespace

Reaction: (2R)-hydroxy-4-methylpentanoate (MNXM1106763) + O2 (MNXM735438) = 4-methyl-2-oxopentanoate (MNXM404) + H2O2 (MNXM732620)
Mass and charge balanced.
Compounds:
- (2R)-hydroxy-4-methylpentanoate (MNXM1106763; chebi:55535), C6H11O3, charge -1, SMILES CC(C)C[C@@H](O)C(=O)[O-]
- O2 (MNXM735438; chebi:15379), O2, charge 0, SMILES O=O
- 4-methyl-2-oxopentanoate (MNXM404; chebi:17865), C6H9O3, charge -1, SMILES CC(C)CC(=O)C(=O)[O-]
- H2O2 (MNXM732620; chebi:16240), H2O2, charge 0, SMILES [H]OO[H]

The same reaction in each source database:
- Rhea 69380: 2-hydroxy-4-methylpentanoate + O2 = 4-methyl-2-oxopentanoate + H2O2
